Pathway figure: Excision repair pathways of DNA single-strand breaks
Paper: Understanding DNA Damage Response and DNA Repair in Multiple Myeloma. Cole Petrilla, et al. Cancers (Basel). 2023 Aug;15(16). PMC10453069, F3
Text mining of the figure suggests these Homo sapiens genes: APEX2, APEX1, MSH6, MSH2, OGG1, PMS2, MLH1, MLH3, XPC, MSH3, XRCC1, ERCC1, EXO1, ERCC3, AGA, PCNA, LIG1, LIG3

Caption: Excision repair pathways of DNA single-strand breaks. Three types of excision repair pathways exist to remove damaged single-strand DNA and re-synthesize a new DNA strand, using the undamaged complementary strand as a template. (a) Base excision repair (BER) is responsible for the removal of non-bulky DNA lesions due to oxidation, alkylation, or glycosylation. Damage is recognized by a DNA glycosylase, such as OGG1. The damaged portion is then resected by APEX1/2 enzymes to undergo new DNA synthesis. (b) Nucleotide excision repair (NER) occurs in the presence of bulky lesions to remove a string of nucleotides. After damaged DNA or helix distortion is recognized and verified by XPC, a transcription initiation and repair factor complex composed of ERCC1, ERCC3, ERCC4, and XRCC1 proteins is recruited, and new DNA is added by replication protein proliferating cell nuclear antigen (PCNA), replication factor C (RFC), DNA polymerases, and DNA ligase 1 or XRCC1–DNA ligase 3. (c) Mismatch repair is activated when an incorrect Watson–Crick base pairing (outside the typical A to T and G to C) occurs. Mutation recognition of errors is performed by heterodimers MSH2-MSH6 or MSH2-MSH3, followed by termination of mismatch-provoked excision by heterodimers MLH1-PMS2 or MLH1-MLH3, full excision by EXO1, and replacement with the correct base pairing
